pyrimidin-2-one beta-ribofuranoside
Rattus norvegicus, Comparative Toxicogenomics Database, MeSH C009131

Interactions in context:
- pyrimidin-2-one beta-ribofuranoside affects the reaction [Folic Acid affects the methylation of AKT3 gene] (PMID 24629913)

Effects on cell and tissue processes:
- pyrimidin-2-one beta-ribofuranoside inhibits the reaction [Folic Acid results in increased cellular metabolic process], in Neural Stem Cells, Cells, Cultured (PMID 24629913)
- pyrimidin-2-one beta-ribofuranoside inhibits the reaction [Folic Acid affects DNA methylation on cytosine within a CG sequence], in Neural Stem Cells, Cells, Cultured (PMID 24629913)
